Automatic matches of the figure's words to Homo sapiens gene names (unchecked): VAMP2, SLC2A4, IRS1, AKT2, AKT3, AKT1

Caption: Glomerular filtration barrier (GFB) and schematic cartoon of the insulin signaling pathway in podocytes. (A) Schematic structure of GFB. (B) Electron microscopic image of the GFB in mouse. (C) Insulin activates the insulin receptor tyrosine kinase, which recruits and phosphorylates different substrate adaptors, such as the IRS family proteins. Tyrosine-phosphorylated IRS-1 binds PI3K. The catalytic subunit of PI3K phosphorylates phosphatidylinositol (4,5)-bisphosphate (PIP2) leading to the formation of phosphatidylinositol (3,4,5)-trisphosphate (PIP3). PI3K is also linked to the activation of the protein kinase Akt (protein kinase B), and further downstream to the translocation of GCVs to the plasma membrane. Also, activation of PKG-I leads to enhanced phosphorylation of AKT and increases glucose uptake. E, endothelial cell; FP, foot process; GBM, glomerular basement membrane; GCV, GLUT4-containing vesicle; IRS-1, insulin receptor substrate-1; P, phosphorylation; PI3K, phosphoinositide 3-kinase; PKG-I, cGMP-dependent protein kinase G type I.
Paper: Glucose Transporters in Diabetic Kidney Disease—Friends or Foes?. Anita A. Wasik, et al. Front Endocrinol (Lausanne). 2018;9:155. PMC5900043, F1
Pathway figure: Glomerular filtration barrier (GFB) and schematic cartoon of the insulin signaling pathway in podocytes
